2-chloroethanol:cytochrome c oxidoreductase
KEGG reaction R05285

Equation:
2-Chloroethanol + 2 Ferricytochrome c <=> Chloroacetaldehyde + 2 Ferrocytochrome c + 2 H+

Compounds:
* H+ (C00080, H)
* Ferricytochrome c (C00125, C42H44FeN8O8S2R4)
* Ferrocytochrome c (C00126, C42H44FeN8O8S2R4)
* 2-Chloroethanol (C06753, C2H5ClO)
* Chloroacetaldehyde (C06754, C2H3ClO)

Substrate-product pairs:
* Ferricytochrome c / Ferrocytochrome c (RC00016)
* 2-Chloroethanol / Chloroacetaldehyde (RC00087)

Pathways:
* Chloroalkane and chloroalkene degradation (map00625)
* Metabolic pathways (map01100)
* Microbial metabolism in diverse environments (map01120)

Enzymes:
* 1.1.99.9 pyridoxine 5-dehydrogenase (EC 1.1.2.8)

Orthologs:
* alcohol dehydrogenase (cytochrome c) (exaA, K00114)

Cross-references:
* RHEA: 55947
